CACNA1B-MTNR1A complex
Homo sapiens, CORUM

The melatonin receptor MT1 physically interacts with the voltage-gated calcium channel Cav 2.2 and inhibits Cav 2.2-promoted Ca(2+) entry in an agonist-independent manner, providing a plausible molecular basis for the previously described inhibitory effect of melatonin on dopamine release (PMID: 26514267).

Functions: G protein-coupled receptor signaling pathway; melatonin receptor activity; negative regulation of calcium ion import across plasma membrane
Cell line: HEK293T cells
Purification: coimmunoprecipitation
Reference: PMID 26514267

Subunits (2):
- CACNA1B (calcium voltage-gated channel subunit alpha1 B): Voltage-dependent N-type calcium channel subunit alpha-1B
- MTNR1A (melatonin receptor 1A): Melatonin receptor type 1A
